Caption: Overview of autophagy process, apoptosis process and the site of action of sauchinone. Autophagy process starts with energy depletion which leads to the activation of AMPK which is modulated by liver kinase B1 (LKB1), Ca2+/calmodulin-dependent kinase kinase β (CaMKKβ) and transforming growth factor β activated kinase-1 (TAK1). AMPK stimulates p27 gene that manufactures autophagy proteins, also inhibits mTORC1 (inhibitor of autophagy related protein 13) and activation of Beclin-1 through modulations of ULk1, ATG 13 and FIP200. Similarly Hypoxia promotes Beclin-1 and PI3K class III interaction that leads to induction of phagopohre, a building block of autophagosome. This interaction is also promoted by increased Ca2+ and ROS. Similarly RTK coupled activation of Grb2/SOS leads to activation in succession of Ras, Raf, MEK, MAPK and finally ERK1/2 which subsequently leads to regulation of DNA and synthesis of proteins as well as new cell turnover. These proteins are used for phagophore synthesis. Then by series of steps involving many mediator proteins, phagophore elongates and engulfs target organelles. After which the fully formed autophagosome transports the cargo upto the lysosome where fusion of its membrane with lysosomal membrane occurs with subsequent release of lysosomal degradative enzymes and breakdown of autophagosome as well as the contents into simpler sugars, fatty acids, amino acids and constitutive proteins, all of which are recycled back. Simultaneously, hypoxia and ischemia activates the intrinsic pathway of apoptosis with generation and activation of different proteins like Bax, Bak, Bcl-xl, Bcl-2. Bax after activation increases mitochondrial outer wall permeability with release of cytochrome c and subsequent activation of caspase 9 that ultimately activates caspase 3, the final effector of apoptosis. Also the extrinsic pathway can activate caspase 3 through activation of caspase 8. [Note-Red arrows and black arrows are the site of stimulatory and inhibitory actions respectively, Green arrows are the flow of reaction, red blunt arrow are the inhibitory pathway].
Paper: Sauchinone augments cardiomyocyte viability by enhancing autophagy proteins -PI3K, ERK(1/2), AMPK and Beclin-1 during early ischemia-reperfusion injury in vitro. Bisharad Anil Thapalia, et al. Am J Transl Res. 2016;8(7):3251-3265. PMC4969463, F6
Pathway figure: Autophagy process, apoptosis process and the site of action of sauchinone
